EC 2.7.1.227: inositol phosphorylceramide synthase (BRENDA)
MetaCyc pathways: sphingolipid biosynthesis (yeast)

Zhong, W.; Jeffries, M.W.; Georgopapadakou, N.H. Inhibition of inositol phosphorylceramide synthase by aureobasidin A in Candida and Aspergillus species (2000), Antimicrob. Agents Chemother., 44, 651-653 .
Organisms: Aspergillus flavus, Aspergillus flavus ATCC 9643, Candida albicans, Candida albicans ATCC 90028, Candida tropicalis, Candida tropicalis ATCC 750, Nakaseomyces glabratus, Nakaseomyces glabratus ATCC 90030
Substrates and products: 1-phosphatidyl-1D-myo-inositol + N-[6-[(7-nitro-2-1,3-benzoxadiazol-4-yl)amino]hexanoyl]-D-erythro-sphingosine -> ? [Candida albicans, Candida tropicalis, Nakaseomyces glabratus, Aspergillus flavus, Candida albicans ATCC 90028, Candida tropicalis ATCC 750, Nakaseomyces glabratus ATCC 90030, Aspergillus flavus ATCC 9643]
Inhibitors (-): aureobasidin A (IC50 value 2.6 ng/ml. Strain is intrinsically resistant to aureobasidin A (MIC above 50 microg/ml), but has IPC synthase activity sensitive to aureobasidin A) [Aspergillus flavus]; aureobasidin A (IC50 value 2.1 ng/ml. All Candida species tested are well susceptible to aureobasidin A with MICs below 2 microg/ml) [Candida albicans]; aureobasidin A (IC50 value 3.4 ng/ml. All Candida species tested are well susceptible to aureobasidin A with MICs below 2 microg/ml) [Candida tropicalis]; aureobasidin A (IC50 value 2.5 ng/ml. All Candida species tested are well susceptible to aureobasidin A with MICs below 2 microg/ml) [Nakaseomyces glabratus]
Specific activity: 6.1 µmol/min/mg (pH not specified in the publication, temperature not specified in the publication) [Aspergillus flavus]; 134 µmol/min/mg (pH not specified in the publication, temperature not specified in the publication) [Candida albicans]; 211 µmol/min/mg (pH not specified in the publication, temperature not specified in the publication) [Nakaseomyces glabratus]; 333 µmol/min/mg (pH not specified in the publication, temperature not specified in the publication) [Candida tropicalis]
Localisation: microsome [Candida albicans, Candida tropicalis, Nakaseomyces glabratus, Aspergillus flavus]

Aeed, P.A.; Young, C.L.; Nagiec, M.M.; Elhammer, A.P. Inhibition of inositol phosphorylceramide synthase by the cyclic peptide aureobasidin A (2009), Antimicrob. Agents Chemother., 53, 496-504 .
Organisms: Candida albicans, Candida albicans ATCC MYA-2876, Saccharomyces cerevisiae
Protein: AUR1 (O13332) [Candida albicans, Candida albicans ATCC MYA-2876]; AUR1 (P36107) [Saccharomyces cerevisiae]
Substrates and products: 1-phosphatidyl-1D-myo-inositol + 6-((N-(7-nitrobenz-2-oxa-1,3-diazol-4-yl)amino)-hexanoyl)-sphingosine -> ? [Saccharomyces cerevisiae, Candida albicans, Candida albicans ATCC MYA-2876]
Inhibitors (-): (1R)-1-cyclohexyl-5-(3,4-dimethoxyphenyl)-3-methyl-2-oxopentyl 3-hydroxy-N-methyl-N-(2-propylpentanoyl)valinate (synthetic inhibitor based on aureobasdidin A structure, reversible) [Candida albicans]; (1R)-1-cyclohexyl-5-(3,4-dimethoxyphenyl)-3-methyl-2-oxopentyl 3-hydroxy-N-methyl-N-(6-phenylhexanoyl)valinate (synthetic inhibitor based on aureobasdidin A structure, reversible) [Candida albicans]; (1R)-1-cyclohexyl-5-(3,4-dimethoxyphenyl)-3-methyl-2-oxopentyl 3-hydroxy-N-methyl-N-nonanoylvalinate (synthetic inhibitor based on aureobasdidin A structure, reversible) [Candida albicans]; aureobasidin A (irreversible) [Candida albicans, Saccharomyces cerevisiae]; khafrefungin [Candida albicans, Saccharomyces cerevisiae]; rustimicin (i.e. galbonolide A) [Candida albicans, Saccharomyces cerevisiae]
Ki: 0.000000183 mM for aureobasidin A (pH 7.0, 23°C) [Candida albicans]; 0.00000023 mM for aureobasidin A (pH 7.0, 23°C) [Saccharomyces cerevisiae]; 0.00000043 mM for khafrefungin (pH 7.0, 23°C) [Candida albicans]; 0.000016 mM for rustimicin (pH 7.0, 23°C) [Candida albicans]; 0.008 mM for (1R)-1-cyclohexyl-5-(3,4-dimethoxyphenyl)-3-methyl-2-oxopentyl 3-hydroxy-N-methyl-N-(2-propylpentanoyl)valinate (pH 7.0, 23°C) [Candida albicans]; 0.011 mM for (1R)-1-cyclohexyl-5-(3,4-dimethoxyphenyl)-3-methyl-2-oxopentyl 3-hydroxy-N-methyl-N-(6-phenylhexanoyl)valinate (pH 7.0, 23°C) [Candida albicans]; 0.012 mM for (1R)-1-cyclohexyl-5-(3,4-dimethoxyphenyl)-3-methyl-2-oxopentyl 3-hydroxy-N-methyl-N-nonanoylvalinate (pH 7.0, 23°C) [Candida albicans]
IC50: 0.000013 mM for rustimicin (pH 7.0, 23°C) [Saccharomyces cerevisiae]; 0.000043 mM for khafrefungin (pH 7.0, 23°C) [Saccharomyces cerevisiae]
KM: 0.003 mM for 6-((N-(7-nitrobenz-2-oxa-1,3-diazol-4-yl)amino)-hexanoyl)-sphingosine (pH 7.0, 23°C) [Saccharomyces cerevisiae]; 0.0033 mM for 6-((N-(7-nitrobenz-2-oxa-1,3-diazol-4-yl)amino)-hexanoyl)-sphingosine (pH 7.0, 23°C) [Candida albicans]; 0.13 mM for 1-phosphatidyl-1D-myo-inositol (pH 7.0, 23°C) [Candida albicans]; 0.555 mM for 1-phosphatidyl-1D-myo-inositol (pH 7.0, 23°C) [Saccharomyces cerevisiae]

Bromley, P.; Li, Y.; Murphy, S.; Sumner, C.; Lynch, D. Complex sphingolipid synthesis in plants Characterization of inositolphosphorylceramide synthase activity in bean microsomes (2003), Arch. Biochem. Biophys., 417, 219-226 .
Organisms: Phaseolus vulgaris
Substrates and products: 1-phosphatidyl-1D-myo-inositol + 6-((N-(7-nitrobenz-2-oxa-1,3-diazol-4-yl)amino)-hexanoyl)-sphingosine -> ?; 1-phosphatidyl-1D-myo-inositol + hydroxy fatty acid-containing ceramide -> hydroxy fatty acid-containing inositolphosphoylceramide; 1-phosphatidyl-1D-myo-inositol + nonhydroxy fatty acid-containing ceramide -> nonhydroxy fatty acid-containing inositolphosphoylceramide; maximum product formation is observed at 1-phosphatidyl-1D-myo-inositol concentrations in excess of 600 microM
Inhibitors (-): aureobasidin A; CHAPS (0.1% w/v, 44% loss of activity); Mn2+ (5 mM, 80% loss of activity); neither activating nor inhibitory: 1mM ATP or GTP, 5 mM Ca2+ or Mg2+, 100 mM KCl; octylglucoside (0.1% w/v, 40% loss of activity); rustmicin; taurocholic acid (0.1% w/v, 70% loss of activity); Triton X-100 (0.1% w/v, 75% loss of activity); Tween 20 (0.1% w/v, 55% loss of activity)
IC50: 0.4-0.8 mM for aureobasidin A (pH 8.0, 30°C); 16-20 mM for rustmicin (pH 8.0, 30°C)
KM: 0.2 mM for 1-phosphatidyl-1D-myo-inositol (pH 8.0, 30°C)
Localisation: Golgi apparatus
Source tissue: hypocotyl (and leaf, high expression levels); leaf (and hypocotyl, high expression levels); seed
pH optimum: 7.8
pH range: 6.6-9.1 (at least 50% of mwaximum activity)
Temperature optimum: 28 °C
Temperature range: 15 °C (negligible activity below); 40 °C (negligible activity above)

Aeed, P.A.; Sperry, A.E.; Young, C.L.; Nagiec, M.M.; Elhammer, A.P. Effect of membrane perturbants on the activity and phase distribution of inositol phosphorylceramide synthase; development of a novel assay (2004), Biochemistry, 43, 8483-8493 .
Organisms: Candida albicans, Candida albicans ATCC MYA-2876
Protein: AUR1 (O13332) [Candida albicans, Candida albicans ATCC MYA-2876]
Substrates and products: 1-phosphatidyl-1D-myo-inositol + 6-((N-(7-nitrobenz-2-oxa-1,3-diazol-4-yl)amino)-hexanoyl)-sphingosine -> ? [Candida albicans, Candida albicans ATCC MYA-2876]
Inhibitors (-): 1-phosphatidyl-1D-myo-inositol (substrate inhibition) [Candida albicans]; amidosulfobetaine-16 (inactivates the enzyme irreversibly) [Candida albicans]; Brij (inactivates the enzyme) [Candida albicans]; Empigen BB (inactivates the enzyme irreversibly) [Candida albicans]; N-dodecyl-N,N-(dimethylammonio)butanoate (inactivates the enzyme irreversibly) [Candida albicans]; Nonidet P-40 (inactivates the enzyme) [Candida albicans]; octylglucoside (inactivates the enzyme) [Candida albicans]; Triton X-100 (inactivates the enzyme) [Candida albicans]; Tween 20 (inactivates the enzyme) [Candida albicans]; Tween 80 (inactivates the enzyme) [Candida albicans]; Zwittergent 3-10 (inactivates the enzyme irreversibly) [Candida albicans]
IC50: 0.588 mM for 1-phosphatidyl-1D-myo-inositol (CHAPS-washed membranes, pH 7.5, 23°C) [Candida albicans]
KM: 0.0033 mM for 6-((N-(7-nitrobenz-2-oxa-1,3-diazol-4-yl)amino)-hexanoyl)-sphingosine (CHAPS-washed membranes, pH 7.5, 23°C) [Candida albicans]; 0.138 mM for 1-phosphatidyl-1D-myo-inositol (CHAPS-washed membranes, pH 7.5, 23°C) [Candida albicans]
Localisation: membrane [Candida albicans]
Purification: detergents Triton X-100, Nonidet P-40, Brij, Tween20, Tween 80 and octylglucoside all inactivate the enzyme. At moderate concentrations, the activity of the Triton X-100- and octylglucoside-solubilized material can be partially restored by inclusion of 5 mM phosphatidylinositol in the solubilization buffer. Detergents Empigen BB, N-dodecyl-N,N-(dimethylammonio)butanoate, Zwittergent 3-10, and amidosulfobetaine-16 all inactivate the enzyme essentially irreversibly. IPC synthase activity in membranes remaines largely intact and sedimentable at CHAPS concentrations of 4% where more than 90% of the phospholipids and 60% of the total proteins are extracted from the membranes [Candida albicans]
Application: analysis (assays using CHAPS- or taurodeoxycholate-washed membranes are reproducible, completely dependent on added acceptor substrate C6-7-nitro-2-1,3-benzoxadiazol-4-yl-ceramide, and more than 95% dependent on added donor substrate phosphatidylinositol. Product formation is linear with respect to both enzyme concentration and time, and transfer efficiency is improved more than 20fold as compared to assays using crude membranes) [Candida albicans]
Names used: AUR1 [Candida albicans]

Voynova, N.; Roubaty, C.; Vazquez, H.; Mallela, S.; Ejsing, C.; Conzelmann, A. Saccharomyces cerevisiae is dependent on vesicular traffic between the Golgi apparatus and the vacuole when inositolphosphorylceramide synthase aur1 is inactivated (2015), Eukaryot. Cell, 14, 1203-1216 .
Organisms: Saccharomyces cerevisiae
Inhibitors (-): aureobasidin A (inhibits Aur1, activates vacuolar acidification and strongly induces the cell wall integrity pathway)
Function: physiological function (upon downregulation of Aur1 expression, the accumulation of ceramides can lead to cell death. Vesicle-mediated transport between Golgi apparatus, endosomes, and vacuole becomes crucial for survival when Aur1 is repressed, irrespective of the mode of repression. Vacuolar acidification becomes essential when cells are acutely stressed by aureobasidin A. Aureobasidin A activates vacuolar acidification and strongly induces the cell wall integrity pathway)

Mandlik, V.; Singh, S. Molecular docking and molecular dynamics simulation study of inositol phosphorylceramide synthase - inhibitor complex in leishmaniasis Insight into the structure based drug design (2016), F1000Res., 5, 1610 .
Organisms: Leishmania major
Inhibitors (-): 3-(1,3-benzodioxol-5-yl)-6-[[(1E)-1H-pyrrol-2-ylmethylene]amino]-2H-chromene-2-one (coumarin derivative. Molecular dynamics modeling, free energy of binding is -9.5 kcal/mol); 3-(2H-1,3-benzodioxol-5-yl)-6-[(E)-[(furan-2-yl)methylidene]amino]-2H-1-benzopyran-2-one (coumarin derivative with little cytotoxic effects.Molecular dynamics modeling, free energy of binding is -9.8 kcal/mol)

Ohnuki, T.; Yano, T.; Ono, Y.; Kozuma, S.; Suzuki, T.; Ogawa, Y.; Takatsu, T. Haplofungins, novel inositol phosphorylceramide synthase inhibitors, from Lauriomyces bellulus SANK 26899 I. Taxonomy, fermentation, isolation and biological activities (2009), J. Antibiot., 62, 545-549 .
Organisms: Aspergillus fumigatus, Saccharomyces cerevisiae
Inhibitors (-): haplofungin A (isolated from Lauriomyces bellulus SANK 26899, inhibits the activity of IPC synthase with an IC50 value of 0.25 microg/ml and suppresses the growth of Candida glabrata at the MIC value of 0.5 microg/ml) [Aspergillus fumigatus]; haplofungin A (isolated from Lauriomyces bellulus SANK 26899, inhibits the activity of IPC synthase with an IC50 value of 0.0015 microg/ml and also suppresses the growth of Candida glabrata at the MIC value of 0.5 microg/ml) [Saccharomyces cerevisiae]; haplofungin E (isolated from Lauriomyces bellulus SANK 26899, inhibits the activity of IPC synthase with an IC50 value of 0.24 microg/ml and suppresses the growth of Candida glabrata at the MIC value of 0.5 microg/ml) [Aspergillus fumigatus]; haplofungin E (isolated from Lauriomyces bellulus SANK 26899, inhibits the activity of IPC synthase with an IC50 value of 0.0015 microg/ml and also suppresses the growth of Candida glabrata at the MIC value of 0.5 microg/ml) [Saccharomyces cerevisiae]
Names used: IPC synthase [Saccharomyces cerevisiae, Aspergillus fumigatus]

Denny, P.W.; Shams-Eldin, H.; Price, H.P.; Smith, D.F.; Schwarz, R.T. The protozoan inositol phosphorylceramide synthase a novel drug target that defines a new class of sphingolipid synthase (2006), J. Biol. Chem., 281, 28200-28209 .
Organisms: Leishmania major
Protein: IPCS (E9AFX2)
Inhibitors (-): aureobasidin A (enzyme is inhibited at concentrations of 0.1 microM)
Function: physiological function (expression in HEK 293 cells leads to the synthesis of an inositol phosphorylceramide-like species)
Cloning: expression in HEK 293 cell
Names used: IPCS; LmjF35.4990

Wang, X.H.; Guo, X.J.; Li, H.Y.; Gou, P. Characteristics of inositol phosphorylceramide synthase and effects of aureobasidin A on growth and pathogenicity of Botrytis cinerea (2015), J. Gen. Appl. Microbiol., 61, 108-116 .
Organisms: Botrytis cinerea
Inhibitors (-): aureobasidin A (strongly inhibits the activity of IPC synthase in wild-type, which leads to distinct changes in cell morphology, including the delay in conidial germination, excessive branching near the tip of the germ tube and mycelium, and the inhibition of the mycelium growth. Aureobasidin A prevents the infection of wild-type in tomato fruits via reducing oxalic acid secretion and the activity of cellulase and pectinase)
Variants: L197P/F288S/T323A (mutant displays resistance to aureobasidin A); a mutant strain with loss of an intron displays resistance to aureobasidin A

Yoo, B.; Kim, M. Isolation of the inositol phosphoceramide synthase gene (AUR1) from stress-tolerant yeast Pichia kudriavzevii (2015), J. Microbiol. Biotechnol., 25, 1902-1907 .
Organisms: Pichia kudriavzevii
Protein: A0A099NZ49
Function: physiological function (Saccharomyces cerevisiae transformants harboring AUR1 mutantY166F/G249C are resistant to aureobasidin A)
Variants: Y166F/G249C (mutant protein confers resistance to aureobasidin when expressed in Saccharomyces cerevisiae)
Subunits: x * 54300, calculated from sequence
pI: 5.7 (calculated from sequence)
Names used: AUR1; CAS74_002592

Levine, T.P.; Wiggins, C.A.; Munro, S. Inositol phosphorylceramide synthase is located in the Golgi apparatus of Saccharomyces cerevisiae (2000), Mol. Biol. Cell, 11, 2267-2281 .
Organisms: Saccharomyces cerevisiae
Protein: AUR1 (P36107) (catalytic subunit Aur1)
Substrates and products: 1-phosphatidyl-1D-myo-inositol + C6-N-(7-nitrobenz-2-oxa-1,3-diazol-4-yl)ceramide -> ?
Localisation: Golgi apparatus (the enzyme's active site is in the lumen)
pH optimum: 7.2 (assay at)
Temperature optimum: 30 °C (assay at)
Names used: AUR1

Sato, K.; Noda, Y.; Yoda, K. Kei1 a novel subunit of inositolphosphorylceramide synthase, essential for its enzyme activity and Golgi localization (2009), Mol. Biol. Cell, 20, 4444-4457 .
Organisms: Saccharomyces cerevisiae
Protein: KEI1 (Q06346), AUR1 (P36107) (Q06346 i.e. regulatory subunit Kei1, P36107 i.e. catalytic subunit Aur1)
Substrates and products: L-alpha-phosphatidylinositol + C6-NBD-ceramide -> ?
Function: physiological function (the growth defect of a temperature-sensitive mutant is effectively suppressed by the overexpression of Aur1, and Aur1 and Kei1 proteins form a complex in vivo. The temperature-sensitive mutant is hypersensitive to aureobasidin A, a specific inhibitor of IPC synthesis, and the IPC synthase activity in the mutant membranes is thermolabile. A part of Aur1 is missorted to the vacuole in Kei1 mutant cells. Aur1 without Kei1 has hardly detectable IPC synthase activity)
Localisation: Golgi apparatus (Kei1 localizes to mid-Golgi and is cleaved by protease Kex2)
Names used: AUR1; KEI1

Mina, J.G.; Mosely, J.A.; Ali, H.Z.; Denny, P.W.; Steel, P.G. Exploring Leishmania major inositol phosphorylceramide synthase (LmjIPCS) insights into the ceramide binding domain (2011), Org. Biomol. Chem., 9, 1823-1830 .
Organisms: Leishmania major
Protein: IPCS (E9AFX2)
Substrates and products: 1-phosphatidyl-1D-myo-inositol + N-[(2R,4E)-1-hydroxyoctadec-4-en-2-yl]octanamide -> 1,2-diacyl-sn-glycerol + ?; synthesis of ceramide derivatives built around a set of hydroxybutenyl amine cores, exploring variations in the sphingosine tail, N-acyl unit and the degree of hydroxylation. The C-3 hydroxyl group is not essential for turnover but it provides enhanced affinity. A long (C13) hydrocarbon ceramide tail is necessary for both high affinity and turnover. The N-acyl chain also contributes to affinity, analogues lacking the amide linkage function as competitive inhibitors in both enzyme and cell-based assays
Inhibitors (-): (2R,4E)-2-aminooctadec-4-en-1-ol (compound displays significant anti-protozoal effects at the concentrations analyzed); synthesis of ceramide derivatives built around a set of hydroxybutenyl amine cores, exploring variations in the sphingosine tail, N-acyl unit and the degree of hydroxylation. The N-acyl chain contributes to affinity, analogues lacking the amide linkage function as competitive inhibitors in both enzyme and cell-based assays; N-[(2R,4E)-1-hydroxyoctadec-4-en-2-yl]-2-phenylacetamide; N-[(2S,4E)-3-hydroxyoctadec-4-en-2-yl]octanamide
IC50: 0.0048 mM for N-[(2S,4E)-3-hydroxyoctadec-4-en-2-yl]octanamide (pH not specified in the publication, temperature not specified in the publication); 0.0132 mM for N-[(2R,4E)-1-hydroxyoctadec-4-en-2-yl]-2-phenylacetamide (pH not specified in the publication, temperature not specified in the publication); 0.0147 mM for (2R,4E)-2-aminooctadec-4-en-1-ol (pH not specified in the publication, temperature not specified in the publication)
Names used: IPCS; LMJF_35_4990; phosphatidylinositol:ceramide inositolphosphotransferase

Mina, J.G.; Okada, Y.; Wansadhipathi-Kannangara, N.K.; Pratt, S.; Shams-Eldin, H.; Schwarz, R.T.; Steel, P.G.; Fawcett, T.; Denny, P.W. Functional analyses of differentially expressed isoforms of the Arabidopsis inositol phosphorylceramide synthase (2010), Plant Mol. Biol., 73, 399-407 .
Organisms: Arabidopsis thaliana
Protein: IPCS3 (Q56Y01), IPCS1 (Q9M325), IPCS2 (Q9SH93) (IPCS3 (Q56Y01): isoform IPCS3; IPCS1 (Q9M325): isoform IPCS1; IPCS2 (Q9SH93): isoform IPCS2)
Inhibitors (-): isoform IPCS1 is insensitive to the addition of aureobasidin A at 0.005 mM; isoform IPCS1 is insensitive to the addition of aureobasidin A at 0.005 mM; isoform IPCS1 is insensitive to the addition of aureobasidin A at 0.005 mM
Function: physiological function (isoforms IPCS1-3 complement an Aur11 auxotrophic mutant yeast strain and confer aureobasidin A resistance)
Expression: isoforms IPCS1 and IPCS3 display low expression compared to isoform IPCS2
Source tissue: flower (and leaf, highest expression levels); flower (and stem, highest expression levels); leaf (and flower, highest expression levels); transcripts are expressed at low levels in all tissues; transcripts are expressed at low levels in cauline leaves, rosette leaves, roots and stems; transcripts are expressed in cauline leaves, rosette leaves, roots, flowers, siliques and stems; stem (and flower, highest expression levels)
Names used: At2g29525; At2g37940; At3g54020

Pinneh, E.; Stoppel, R.; Knight, H.; Knight, M.; Steel, P.; DennyI, P. Expression levels of inositol phosphorylceramide synthase modulate plant responses to biotic and abiotic stress in Arabidopsis thaliana (2019), PLoS ONE, 14, e0217087 .
Organisms: Arabidopsis thaliana
Protein: IPCS3 (Q56Y01), IPCS1 (Q9M325), IPCS2 (Q9SH93) (IPCS3 (Q56Y01): isoform IPCS3; IPCS1 (Q9M325): isoform IPCS1; IPCS2 (Q9SH93): isoform IPCS2)
Function: physiological function (overexpression of inositol phosphorylceramide synthase isoforms IPCS1, 2 or 3 in Arabidopsis thaliana results in the downregulation of genes involved in plant response to pathogens. In addition, genes associated with the abiotic stress response to salinity, cold and drought are similarly downregulated. The degree of downregulation is specifically correlated with the level of IPCS expression)

Norcliffe, J.; Mina, J.; Alvarez, E.; Cantizani, J.; De Dios-Anton, F.; Colmenarejo, G.; Valle, S.; Marco, M.; Fiandor, J.; Martin, J.; Steel, P.; Denny, P. Identifying inhibitors of the Leishmania inositol phosphorylceramide synthase with antiprotozoal activity using a yeast-based assay and ultra-high throughput screening platform (2018), Sci. Rep., 8, 8938 .
Organisms: Leishmania major
Protein: IPCS (E9AFX2)
Inhibitors (-): 3-[(4-fluorophenyl)methyl]-7-(1H-pyrrole-1-sulfonyl)-2,3,4,5-tetrahydro-1H-3-benzazepine (selective, non-toxic benzazepane inhibitor, inhibits the enzyme at nanomolar concentrations); 7-(4-fluoro-1H-indole-1-sulfonyl)-3-[(pyridin-3-yl)methyl]-2,3,4,5-tetrahydro-1H-3-benzazepine (selective, non-toxic benzazepane inhibitor, inhibits the enzyme at nanomolar concentrations)
Application: analysis (high-throughput screening of inhibitors via recombinant expression in Saccharomyces cerevisiae lacking IPC synthase activity)

Pinneh, E.C.; Mina, J.G.; Stark, M.J.R.; Lindell, S.D.; Luemmen, P.; Knight, M.R.; Steel, P.G.; Denny, P.W. The identification of small molecule inhibitors of the plant inositol phosphorylceramide synthase which demonstrate herbicidal activity (2019), Sci. Rep., 9, 8083 .
Organisms: Arabidopsis thaliana
Protein: IPCS2 (Q9SH93)
Inhibitors (-): 4-(2,5-dimethyl-4-[(E)-[(piperidin-1-yl)methylidene]amino]phenoxy)-2-(2,2-dimethylpropyl)benzonitrile (inhibitor shows selectivity for isoform IPCS2 over the yeast orthologue, and activity against Arabidopsis thaliana seedlings)
IC50: 0.004 mM for 4-(2,5-dimethyl-4-[(E)-[(piperidin-1-yl)methylidene]amino]phenoxy)-2-(2,2-dimethylpropyl)benzonitrile (pH 7.4, 30°C)
Application: analysis (expression of isoform IPCS2 in a yeast-based assay to screen for inhibitors)